clofoctol
Rattus norvegicus, Comparative Toxicogenomics Database, MeSH C018874

Clofoctol binds to protein:
- Rxra (PMID 31566444)

Interactions in context:
- clofoctol promotes the reaction [THRA protein binds to NCOA2 protein] (PMID 31566444)
- clofoctol promotes the reaction [THRB protein binds to NCOA2 protein] (PMID 31566444)

Effects on cell and tissue processes:
- clofoctol results in increased positive regulation of DNA-binding transcription factor activity, in Pituitary Gland, Cell Line, Tumor (PMID 31566444)
